Organism: Escherichia fergusonii (strain ATCC 35469 / DSM 13698 / CCUG 18766 / IAM 14443 / JCM 21226 / LMG 7866 / NBRC 102419 / NCTC 12128 / CDC 0568-73)

Sub-pathway: L-glutamate 5-semialdehyde from L-glutamate
Step 1 of 2: Glutamate 5-kinase, gene proB (EFER_2736), UniProt B7LNF8, EC 2.7.2.11
  L-glutamate + ATP = L-glutamyl 5-phosphate + ADP [RHEA:14877]
  Location: Cytoplasm
  Function: Catalyzes the transfer of a phosphate group to glutamate to form L-glutamate 5-phosphate.
  Evidence for the pathway: by sequence model
Step 2 of 2: Gamma-glutamyl phosphate reductase, gene proA (EFER_2735), UniProt B7LNF7, EC 1.2.1.41
  L-glutamate 5-semialdehyde + phosphate + NADP(+) = L-glutamyl 5-phosphate + NADPH + H(+) [RHEA:19541]
  Location: Cytoplasm
  Function: Catalyzes the NADPH-dependent reduction of L-glutamate 5-phosphate into L-glutamate 5-semialdehyde and phosphate. The product spontaneously undergoes cyclization to form 1-pyrroline-5-carboxylate.
  Evidence for the pathway: by sequence model

Pathway: L-proline biosynthesis (amino-acid biosynthesis) in Escherichia fergusonii (strain ATCC 35469 / DSM 13698 / CCUG 18766 / IAM 14443 / JCM 21226 / LMG 7866 / NBRC 102419 / NCTC 12128 / CDC 0568-73).
